GDF10
Organism: Homo sapiens
Protein name: Growth/differentiation factor 10

Receptors in cell-cell communication lists:
- ACVR1B (Activin receptor type-1B): listed by CellTalkDB, ConnectomeDB2025, EMBRACE (via LIANA), Guide to Pharmacology (via LIANA), LRdb, NicheNet v2, OmniPath ligrecextra, Ramilowski 2015, iTALK; inferred from the human pair; putative; stimulation; PMID 22155034
- ACVR1B+ACVR2B: listed by CellPhoneDB (via LIANA), CellPhoneDB v5, ICELLNET (via LIANA), ICELLNET v2, LIANA consensus, OmniPath ligrecextra; Signaling by Growth differentiation factor; ligand-receptor; Cytokine: TGF; PMID 22710174, 31416681, 17878607
- ACVR1B+ACVR2A: listed by CellChatDB (via LIANA), CellChatDB v2, Cellinker (via LIANA), LIANA consensus, OmniPath ligrecextra; GDF signalling; secreted signaling; KEGG: hsa04350; PMID 27252362
- BMPR2 (Bone morphogenetic protein receptor type-2): listed by Cellinker (via LIANA), Guide to Pharmacology (via LIANA), LIANA consensus, NicheNet v2, OmniPath ligrecextra; stimulation; PMID 27252362
- ACVR2A (Activin receptor type-2A): listed by ConnectomeDB2025, Guide to Pharmacology (via LIANA), NicheNet v2, OmniPath ligrecextra; inferred from the human pair; stimulation; PMID 22155034
- ACVR2B (Activin receptor type-2B): listed by Cellinker (via LIANA), Guide to Pharmacology (via LIANA), NicheNet v2, OmniPath ligrecextra; stimulation; PMID 27252362
- BMPR1A (Bone morphogenetic protein receptor type-1A): listed by ConnectomeDB2025, Guide to Pharmacology (via LIANA), OmniPath ligrecextra; inferred from the human pair; stimulation; PMID 22155034
- TGFBR1 (TGF-beta receptor type-1): listed by ConnectomeDB2025, Guide to Pharmacology (via LIANA), OmniPath ligrecextra; inferred from the human pair; stimulation; PMID 21518866
- ACVR1C (Activin receptor type-1C): listed by Guide to Pharmacology (via LIANA), OmniPath ligrecextra; stimulation
- BMPR1B (Bone morphogenetic protein receptor type-1B): listed by Guide to Pharmacology (via LIANA), OmniPath ligrecextra; stimulation
- ACVR1 (Activin receptor type-1): listed by ConnectomeDB2025; inferred from the human pair; PMID 22155034
- KRT1 (Keratin, type II cytoskeletal 1): listed by Qiao 2014
- TGFBR2 (TGF-beta receptor type-2): listed by ConnectomeDB2025; inferred from the human pair; PMID 21518866